Relations of Homo sapiens CUL3 in Comparative Toxicogenomics Database, through Pathway Commons
This database curates links between chemicals and genes. Its gene-to-gene pairs are inferred by rule, often only because both genes are linked to the same chemical, so the cited papers may not show a direct effect.

CUL3 has its expression controlled by FGF2 [PMID 37664457]; NOG [PMID 27188386].
CUL3 has its state changed by AQP7 [PMID 11972053, 32406909]; AQP9 [PMID 11972053, 19341753, 32406909]; AS3MT [PMID 18417180, 25194983, 28537708, 29859237, 32406909]; CTSL [PMID 23968587, 32406909]; GSTO1 [PMID 12928150, 16930657, 18417180, 32406909]; PNP [PMID 12928150, 19248796, 32406909]; SLCO1B1 [PMID 16479312, 32406909].
CUL3 is affected by 2,2',4,4'-Tetrabromodiphenyl ether [PMID 31675489]; 2,4,6-tribromophenol [PMID 31675489]; 2,4-dibromophenyl 2,4,6-tribromophenyl ether [PMID 31675489]; 2-tert-butylhydroquinone [PMID 18417180, 30261176]; 3,3',5,5'-tetrabromobisphenol A [PMID 31675489]; 4,4'-sulfonyldiphenol [PMID 34186270]; CGP 52608 [PMID 28238834]; FR900359 [PMID 37730182]; Resveratrol [PMID 23557933]; Selenium [PMID 19244175]; Vitamin E [PMID 19244175]; acrolein [PMID 32699268]; acrylamide [PMID 32763439]; alpha-pinene [PMID 32699268]; aristolochic acid A [PMID 33212167]; arsenite(3-) [PMID 32406909]; auramine O [PMID 28722353]; benzo[a]pyrene diol epoxide I [PMID 19150397]; bisphenol A [PMID 25047013, 28582417, 30816183, 31675489, 34186270, 37567409]; bortezomib [PMID 17659339]; calcitriol [PMID 16002434]; carbamazepine [PMID 24752500]; clozapine [PMID 34122009]; decabromodiphenyl ether [PMID 31675489]; diclofenac [PMID 24752500].
CUL3 is affected by diethylstilbestrol [PMID 36621641]; docosahexaenoic acid [PMID 25742418]; dorsomorphin [PMID 27188386]; entinostat [PMID 26272509, 27188386]; folic acid [PMID 21867686, 25629700]; ivermectin [PMID 32959892]; leflunomide [PMID 28988120]; melphalan [PMID 22363485]; mercury dibromide [PMID 27188386]; methylarsonous acid [PMID 18417180]; methylmercury chloride [PMID 28001369]; methylmercury compound [PMID 22129749]; motexafin gadolinium [PMID 16357179]; ozone [PMID 32699268]; panobinostat [PMID 26272509, 27188386]; phenylmercury acetate [PMID 26272509, 27188386]; silicon dioxide [PMID 25351596]; sodium arsenite [PMID 18417180]; solanesol [PMID 25645596]; sulforaphane [PMID 18417180, 30261176]; trichostatin A [PMID 24935251, 26272509, 27188386]; valproic acid [PMID 23179753, 24383497, 24935251, 26272509, 27188386, 28001369]; volatile organic compound [PMID 32699268]; zinc acetate [PMID 16357179].
CUL3 is in a complex with G3BP1; KEAP1 [PMID 14681455, 15601839, 15983046, 24959344, 29249570, 35580799]; RBX1 [PMID 11337588, 12609982, 14681455, 15601839, 15983046, 16166635 and 35 more]; RORA.